Eslicarbazepine Predicted Metabolism Pathway (SMP0174627, PW176302)

Organism: Homo sapiens
Category: Metabolic

Summary
Metabolites of Eslicarbazepine are predicted with biotransformer.

Proteins
Cytochrome P450 1A2 (CYP1A2, P05177)

Compounds and other labels in the diagram
Liver

References
PMID 35536252, PMID 2575218, PMID 3755823, PMID 3462722